Caption: The scheme in synthesis of A17 and B17 derivatives from niclosamide
Paper: A new niclosamide derivatives‐B17 can inhibit urological cancers growth through apoptosis‐related pathway. Chia‐Lun Wu, et al. Cancer Med. 2018 Aug;7(8):3945-3954. PMC6089145, F1
Pathway figure: The scheme in synthesis of A17 and B17 derivatives from niclosamide
